Reduced-cytochromes (cpd28079) in ModelSEED biochemistry

formula C34H32FeN4O4R2S2, charge -2; SMILES *SC(C)C1=C(C)C2=[N+]3C1=Cc1c(C)c(CCC(=O)[O-])c4[n]1[Fe-2]31[n]3c(c(C)c(C(C)S*)c3=C2)=CC2=[N+]1C(=C4)C(CCC(=O)[O-])=C2C

Synonyms: a ferrocytochrome; a reduced cytochrome

MetaCyc Reduced-cytochromes

Formed in:
- H2O + Niacin + Oxidized-cytochromes <=> 2 H+ + 6-Hydroxynicotinate + Reduced-cytochromes (rxn20273, EC 1.17.2.1)
- H2O + Niacin + 2 Oxidized-cytochromes <=> 2 H+ + 6-Hydroxynicotinate + 2 Reduced-cytochromes (rxn45880, EC 1.17.2.1)
Consumed in:
- Nitrate + Reduced-cytochromes <=> Nitrite + Oxidized-cytochromes (rxn20277, EC 1.9.6.1)